# Tymazoline hydrochloride
KEGG drug D08658
Also called: Pernazene (TN)

## Properties
Formula: C14H20N2O. HCl
Exact mass: 268.1342
Mol weight: 268.78

## Efficacy
Vasoconstrictor, Sympathomimetic

## Classification
Anatomical Therapeutic Chemical (ATC) classification > R RESPIRATORY SYSTEM > R01 NASAL PREPARATIONS > R01A DECONGESTANTS AND OTHER NASAL PREPARATIONS FOR TOPICAL USE > R01AA Sympathomimetics, plain > R01AA13 Tymazoline

## Comment
ATC code: R01AA13
Chemical structure group: DG01034

## Cross-references
CAS: 28120-03-8
PubChem: 96025341
LigandBox: D08658
NIKKAJI: J262.644F
